MNXR206364: reaction in the MetaNetX namespace

Reaction: 1-phosphatidyl-1D-myo-inositol 3-phosphate(3-) + ATP = 1-phosphatidyl-1D-myo-inositol 3,5-bisphosphate(5-) + ADP
Not balanced or not checked.

The same reaction in each source database:
- VMH PI3P5K: ATP + 1-phosphatidyl-1D-myo-inositol 3-phosphate(3-) => h + ADP + 1-phosphatidyl-1D-myo-inositol 3,5-bisphosphate(5-)
- VMH RE2974G: ATP + 1-phosphatidyl-1D-myo-inositol 3-phosphate(3-) => h + ADP + 1-phosphatidyl-1D-myo-inositol 3,5-bisphosphate(5-)
- VMH RE2974N: ATP + 1-phosphatidyl-1D-myo-inositol 3-phosphate(3-) => h + ADP + 1-phosphatidyl-1D-myo-inositol 3,5-bisphosphate(5-)
- VMH RE2974R: ATP + 1-phosphatidyl-1D-myo-inositol 3-phosphate(3-) => ADP + h + 1-phosphatidyl-1D-myo-inositol 3,5-bisphosphate(5-)
